A human signalling or metabolic network element (an asterisk marks a variant)

## Definition
BZ -- (CYP2E1,CYP2F1) -> C01782 -> Phenol -- CYP2E1 -> HQ -> C02389 -> Superoxide

## Steps
1) BZ (Benzene) is converted or moved to C01782 (Benzene oxide) by (CYP2E1,CYP2F1).
2) C01782 leads to Phenol.
3) Phenol is converted or moved to HQ (Hydroquinone) by CYP2E1.
4) HQ leads to C02389 (p-Benzosemiquinone).
5) C02389 leads to Superoxide.

## Perturbants
- C01407 (BZ)  Benzene

## Metabolites
- Benzene oxide (C01782)
- Phenol (C00146)
- Hydroquinone (C00530)
- p-Benzosemiquinone (C02389)
- Superoxide (C00704)

## Genes
- CYP2E1; cytochrome P450 family 2 subfamily E member 1 (GeneID 1571)
- CYP2F1; cytochrome P450 family 2 subfamily F member 1 (GeneID 1572)

This network is Benzene to CYP-mediated metabolism.
KEGG network element N01400, Homo sapiens
Type: Env factor

## Network maps
- CYP-mediated ROS formation (cancer) (nt06251)

## Pathways
- Chemical carcinogenesis - reactive oxygen species (hsa05208)

## Diseases
- Acute myeloid leukemia (H00003)

## References
- McHale CM et al. Current understanding of the mechanism of benzene-induced leukemia in humans: implications for risk assessment. Carcinogenesis 33:240-52 (2012) doi:10.1093/carcin/bgr297
- Scharf P et al. Cellular and Molecular Mechanisms of Environmental Pollutants on Hematopoiesis. Int J Mol Sci 21:E6996 (2020) doi:10.3390/ijms21196996
- Snyder R and Hedli CC. An overview of benzene metabolism. Environ Health Perspect 104 Suppl 6:1165-71 (1996) PMID:9118888
- Kawanishi S et al. The role of metals in site-specific DNA damage with reference to carcinogenesis. Free Radic Biol Med 32:822-32 (2002) doi:10.1016/S0891-5849(02)00779-7
